Pathway figure: Signal transmission and transduction in plant cells
Paper: Response of Phenylpropanoid Pathway and the Role of Polyphenols in Plants under Abiotic Stress. Anket Sharma, et al. Molecules. 2019 Jul;24(13):2452. PMC6651195, F1

Caption: Schematization of signal transmission and transduction in plant cells. Abbreviation: ABA, abscisic acid; APX, ascorbate peroxidase; HSF, redox-sensitive transcription factor; JA, jasmonic acid; MAPK, mitogen-activated protein kinase; NADP, oxidized nicotinamide adenine dinucleotide; NADPH, reduced nicotinamide adenine dinucleotide; NPR1, redox-sensitive transcription factor; OXI1, serine/threonine kinase; PA, phosphatidic acid; PLC/PLD, phospholipases class C and D; POX, peroxidase; ROS, reactive oxygen species; SA, salicylic acid; SOD, superoxide dismutase.
